Schematic diagram illustrating the potential mechanisms by which ponatinib induces hypertension through a pathway associated with increased KAT7 expression
KAT7 contributes to ponatinib-induced hypertension by promoting endothelial senescence and inflammatory responses through activating NF-κB signaling pathway. Liang-Liang Tang, et al. J Hypertens. 2025 May;43(5). PMC11970613, F7

A schematic diagram illustrating the potential mechanisms by which ponatinib induces hypertension through a pathway associated with increased KAT7 expression. This increase leads to H3K14 acetylation and NF-κB activation, which mediate cellular senescence and inflammatory responses in vascular endothelial cells

Possible Homo sapiens genes, matched automatically to the figure's text: KAT7, CDKN1A, TCEAL1, NSG1, H3P16, NFKB1, CXCL8, IL6, NOS3, ENO4
